Pathway: L-lysine biosynthesis via DAP pathway
Organism: Shewanella baltica (strain OS223)

Class: Amino-acid biosynthesis

Sub-pathway: (S)-tetrahydrodipicolinate from L-aspartate
Step 3 of 4: 4-hydroxy-tetrahydrodipicolinate synthase, gene dapA (Sbal223_1792), UniProt B8E724, EC 4.3.3.7
  L-aspartate 4-semialdehyde + pyruvate = (2S,4S)-4-hydroxy-2,3,4,5-tetrahydrodipicolinate + H2O + H(+) [RHEA:34171]
  Location: Cytoplasm
  Evidence for the pathway: by sequence model
Step 4 of 4: 4-hydroxy-tetrahydrodipicolinate reductase, gene dapB (Sbal223_1050), UniProt B8E4S9, EC 1.17.1.8
  (S)-2,3,4,5-tetrahydrodipicolinate + NAD(+) + H2O = (2S,4S)-4-hydroxy-2,3,4,5-tetrahydrodipicolinate + NADH + H(+) [RHEA:35323]
  (S)-2,3,4,5-tetrahydrodipicolinate + NADP(+) + H2O = (2S,4S)-4-hydroxy-2,3,4,5-tetrahydrodipicolinate + NADPH + H(+) [RHEA:35331]
  Location: Cytoplasm
  Function: Catalyzes the conversion of 4-hydroxy-tetrahydrodipicolinate (HTPA) to tetrahydrodipicolinate.
  Evidence for the pathway: by sequence model

Sub-pathway: LL-2,6-diaminopimelate from (S)-tetrahydrodipicolinate (succinylase route)
Step 3 of 3: Succinyl-diaminopimelate desuccinylase, gene dapE (Sbal223_1992), UniProt B8EA23, EC 3.5.1.18
  N-succinyl-(2S,6S)-2,6-diaminopimelate + H2O = (2S,6S)-2,6-diaminopimelate + succinate [RHEA:22608]
  Cofactors: Zn(2+), Co(2+)
  Function: Catalyzes the hydrolysis of N-succinyl-L,L-diaminopimelic acid (SDAP), forming succinate and LL-2,6-diaminopimelate (DAP), an intermediate involved in the bacterial biosynthesis of lysine and meso-diaminopimelic acid, an essential component of bacterial cell walls.
  Evidence for the pathway: by sequence model

Sub-pathway: DL-2,6-diaminopimelate from LL-2,6-diaminopimelate
Step 1 of 1: Diaminopimelate epimerase, gene dapF (Sbal223_3896), UniProt B8E690, EC 5.1.1.7
  (2S,6S)-2,6-diaminopimelate = meso-2,6-diaminopimelate [RHEA:15393]
  Location: Cytoplasm
  Evidence for the pathway: by sequence model
